# Subfertility
Organism: Homo sapiens
Source: DisGeNet, disease

Members (5):
1. EHMT2, KL, LEPR, PTGER2, TTC19